Organism: Clarkia breweri (Fairy fans) (Eucharidium breweri)

Member: Isopentenyl-diphosphate Delta-isomerase I, gene IPI1, UniProt Q39472, EC 5.3.3.2
  isopentenyl diphosphate = dimethylallyl diphosphate [RHEA:23284]
  Function: Catalyzes the 1,3-allylic rearrangement of the homoallylic substrate isopentenyl (IPP) to its highly electrophilic allylic isomer, dimethylallyl diphosphate (DMAPP).
Member: Isopentenyl-diphosphate Delta-isomerase II, gene IPI2, UniProt Q39471, EC 5.3.3.2
  isopentenyl diphosphate = dimethylallyl diphosphate [RHEA:23284]

Pathway: chlorophyll biosynthesis (porphyrin-containing compound metabolism) in Clarkia breweri (Fairy fans) (Eucharidium breweri).
